Reaction: spermine dialdehyde [side 1] = spermine dialdehyde [side 2]
Mass and charge balanced. Transport between compartments.
Compounds:
- spermine dialdehyde (MNXM82536; chebi:180902), C10H22N2O2, charge 2, SMILES O=CCC[NH2+]CCCC[NH2+]CCC=O

The same reaction in each source database:
- BiGG: Spermine dialdehyde [model boundary] = Spermine dialdehyde [extracellular]

Names: Spermine dialdehyde exchange

Source identifiers: BiGG EX_CE1936_e
MetaNetX MNXR142857
